Curated chemical-gene interactions, Comparative Toxicogenomics Database
Organism: Danio rerio

The compound results in decreased expression of mRNA:
- cp, gc (PMID 26946349)

Compound: Saccharin (MeSH D012439)
